GCM1: innate immunity interactions
Curated in InnateDB. Organism: Homo sapiens.

GCM1 interacts with CUL1 (physical association). anti tag coimmunoprecipitation, embryonic kidney cell line, PMID 15640526; affinity chromatography technology, PMID 15640526
GCM1 interacts with FBXW2 (physical association). anti tag coimmunoprecipitation, embryonic kidney cell line, PMID 15640526; affinity chromatography technology, PMID 15640526; affinity chromatography technology, PMID 23651062